Relations of Homo sapiens KLC4 in Comparative Toxicogenomics Database, through Pathway Commons
Gene-to-gene relations here were derived automatically, often by joining two papers through a shared chemical. They need not mean that one gene acts on the other.

KLC4 has its state changed by OGA.
KLC4 is affected by 17beta-estradiol [PMID 31614463]; 2,2',4,4'-Tetrabromodiphenyl ether [PMID 31675489]; 2,4,6-tribromophenol [PMID 31675489]; 3,3',5,5'-tetrabromobisphenol A [PMID 31675489]; Arsenic [PMID 25304211]; CGP 52608 [PMID 28238834]; CH-223191 [PMID 28655636]; Cuprizon [PMID 34122009]; FR900359 [PMID 37730182]; N-Nitrosopyrrolidine [PMID 32234424]; O-methyleugenol [PMID 32234424]; aflatoxin B1 [PMID 20106945, 22100608]; aristolochic acid A [PMID 33212167]; benzo[a]pyrene [PMID 22316170, 27901495, 30157460, 32234424]; bisphenol A [PMID 30903817, 31675489, 37567409]; caffeine [PMID 35688186]; copper(II) sulfate [PMID 19549813]; cyclosporin A [PMID 20106945, 25562108]; decabromodiphenyl ether [PMID 31675489]; doxorubicin [PMID 29803840]; enzyme inhibitor [PMID 23301498]; haloperidol [PMID 34122009]; leflunomide [PMID 28988120]; nickel atom [PMID 25583101]; niclosamide [PMID 36318118].
KLC4 is affected by paracetamol [PMID 22230336, 29067470]; perfluorononanoic acid [PMID 32588087]; quercetin [PMID 19729006, 21632981]; silicon dioxide [PMID 25895662].
KLC4 is in a complex with RORA.